MNXR162878: Triacylglycerol acylhydrolase (16:0/16:1(9Z)/18:3(6Z,9Z,12Z))

Reaction: 1,2-Diacyl-sn-glycerol(16:0/16:1(9Z)) + (6Z,9Z,12Z)-octadecatrienoate = Triacylglycerol (16:0/16:1(9Z)/18:3(6Z,9Z,12Z)) + H2O
Not balanced or not checked.
Compounds:
- 1,2-Diacyl-sn-glycerol(16:0/16:1(9Z)) (MNXM1091511; biggM:12dgr1601619Z)
- (6Z,9Z,12Z)-octadecatrienoate (MNXM3995; chebi:32391), C18H29O2, charge -1, SMILES CCCCC/C=C\C/C=C\C/C=C\CCCCC(=O)[O-]
- Triacylglycerol (16:0/16:1(9Z)/18:3(6Z,9Z,12Z)) (MNXM1094178; biggM:tag1601619Z183n6)
- H2O (WATER; mnx:WATER), H2O, charge 0, SMILES [H]O[H]

The same reaction in each source database:
- BiGG TAGAH_PALM_HDE_GLNA_c (Triacylglycerol acylhydrolase (16:0/16:1(9Z)/18:3(6Z,9Z,12Z))): H+ + Gamma-linolenic acid + 1,2-Diacyl-sn-glycerol(16:0/16:1(9Z)) = H2O H2O + Triacylglycerol (16:0/16:1(9Z)/18:3(6Z,9Z,12Z))
